Organism: Homo sapiens

Regulation collected from pathway and interaction resources:
1. HLA-C (HLA class I histocompatibility antigen, C alpha chain) activates [this gene product] [BioGRID, CellChatDB, CellPhoneDB, CellTalkDB, Fantom5, HINT, HPMR, HPRD, ICELLNET, InnateDB, IntAct, KEGG, Lit-BM-17, Ramilowski2015, STRING, Wang, connectomeDB2020, iTALK; PMID 11323700, 28484462, 15607823, 10429675, 10820396, 11009104, 11163076, 12454284, 12794140, 31519864, 9378975, 9686591, 9768753, 12853576, 16141329, 11955593, 15580655, 19858347, 18624290, 28546555]
2. B2M (Beta-2-microglobulin) acts on [this gene product] [CellTalkDB, Fantom5, STRING, iTALK; PMID 32196115]
3. HLA-A (HLA class I histocompatibility antigen, A alpha chain) activates [this gene product] [CellTalkDB, Fantom5, KEGG, STRING, Wang, iTALK; PMID 22772445]
4. HLA-B (HLA class I histocompatibility antigen, B alpha chain) activates [this gene product] [Cellinker, Wang; PMID 31210416]
5. Signalling regulators without a cited paper, each activates [this gene product]: HLA-E, HLA-F, HLA-G [Wang]
6. E2F4 (Transcription factor E2F4) regulates transcription of [this gene product] [HTRIdb; PMID 17531812]
7. Binding partners, no direction known: ARRB2 [HINT, InnateDB; PMID 19828694, 21070852]

Intercellular roles and location: adhesion, cell adhesion, cell surface, extracellular, plasma membrane, plasma membrane transmembrane, receptor, transmembrane, transmembrane predicted

Target: KIR2DL1
Identifier: P43626
Protein name: Killer cell immunoglobulin-like receptor 2DL1